Pathway figure: CPP or Not, That Is the Question: Physicians’ Work With Activating CPPs
Paper: CPP or Not, That Is the Question: Physicians’ Work With Activating CPPs. Siri Christine K. Næss. Qual Health Res. 2021 Sep;31(11):2084-2096. PMC8552380, F2

Caption: The figure illustrates that the starting point for CPPs relies on interaction between GPs and patients, as well as interaction between physicians in various locations in relation to the referral document.Note. CPP = cancer patient pathway; GP = general practitioner.
